Inhibition to Microsomal Triglyceride Transfer Protein
Key event 2452, AOP-Wiki

Level of organisation: Molecular
Downstream events: reduced efflux of lipid

Part of:
- Inhibition to Microsomal Triglyceride Transfer Protein Leads to Steatosis (AOP 653, as molecular initiating event)